A KEGG ortholog group

Reactions catalysed
- Methanol + 2 Ferricytochrome cL <=> Formaldehyde + 2 Ferrocytochrome cL + 2 H+ (R01146)
- Ethanol + 2 Ferricytochrome cL <=> Acetaldehyde + 2 Ferrocytochrome cL + 2 H+ (R09127)
- 2-Chloroethanol + 2 Ferricytochrome cL <=> Chloroacetaldehyde + 2 Ferrocytochrome cL + 2 H+ (R09128)
- Primary alcohol + 2 Ferricytochrome cL <=> Aldehyde + 2 Ferrocytochrome cL + 2 H+ (R10713)

Pathways
- Glycolysis / Gluconeogenesis (map00010)
- Pyruvate metabolism (map00620)
- Chloroalkane and chloroalkene degradation (map00625)
- Methane metabolism (map00680)
- Metabolic pathways (map01100)
- Biosynthesis of secondary metabolites (map01110)
- Microbial metabolism in diverse environments (map01120)
- Carbon metabolism (map01200)

Modules
- Methane oxidation, methanotroph, methane => formaldehyde (M00174)

Functional classification
- Enzymes > 1. Oxidoreductases > 1.1  Acting on the CH-OH group of donors > 1.1.2  With a cytochrome as acceptor > 1.1.2.7  methanol dehydrogenase (cytochrome c)

Name of this ortholog: methanol dehydrogenase (cytochrome c) subunit 2
KEGG ortholog K14029
Symbol: mdh2, mxaI
EC: 1.1.2.7

Cross-references
- GO: 0052930

References
- Cox JM et al. The interaction of methanol dehydrogenase and its electron acceptor, cytochrome cL in methylotrophic bacteria. Biochim Biophys Acta 1119:97-106 (1992) PMID:1311606
- Blake CC et al. The active site of methanol dehydrogenase contains a disulphide bridge between adjacent cysteine residues. Nat Struct Biol 1:102-5 (1994) PMID:7656012
